Pronephric glomerulus development enabled by tmem218 and nphp4 Drer
Organism: Danio rerio
Type: Gene Ontology causal activity model

Activities:
1. activity of tmem218 [PMID 35137054]
   is causally upstream of or within pronephric glomerulus development [PMID 35137054]
2. activity of nphp4 [PMID 35137054]
   is causally upstream of or within pronephric glomerulus development [PMID 35137054]
3. activity of tmem218 [PMID 35137054]
   is causally upstream of or within regulation of heart looping [PMID 35137054]
4. activity of nphp4 [PMID 35137054]
   is causally upstream of or within regulation of heart looping [PMID 35137054]
5. activity of tmem218 [PMID 35137054]
   is causally upstream of or within cerebrospinal fluid circulation [PMID 35137054]
Other statements:
- molecular_function
- nphp4
- pronephric glomerulus development
- regulation of heart looping
- tmem218

Gene products: nphp4, tmem218